Reaction catalysed:
- 2'-deoxyadenosine + ATP = dAMP + ADP + H(+)
Rhea reactions: 2'-deoxyadenosine + ATP = dAMP + ADP + H(+) (RHEA:23452)

Swiss-Prot proteins (14 in 10 organisms):
- Bacillus subtilis (strain 168): dck (P37529)
- Bos taurus (Bovine): DCK (Q3MHR2)
- Dictyostelium discoideum (Social amoeba): dak (Q54YL2)
- Gallus gallus (Chicken): DCK2 (Q5ZJM7), DCK (Q5ZMF3)
- Homo sapiens (Human): DCK (P27707), DGUOK (Q16854)
- Lactobacillus acidophilus (strain ATCC 700396 / NCK56 / N2 / NCFM): LBA1949 (P0C1F9)
- Lactobacillus johnsonii (strain CNCM I-12250 / La1 / NCC 533): LJ_1824 (Q74HC3)
- Mus musculus (Mouse): Dck (P43346), Dguok (Q9QX60)
- Rattus norvegicus (Rat): Dck (P48769)
- Xenopus laevis (African clawed frog): dck.1.L (A0A1L8HV70), dck.2 (Q6DD33)

This is EC 2.7.1.76, deoxyadenosine kinase.
Class: Transferases (EC 2.-.-.-) > Transferring phosphorus-containing groups (EC 2.7.-.-) > Phosphotransferases with an alcohol group as acceptor (EC 2.7.1.-)
Comments:
- Deoxyguanosine can also act as acceptor.
- Possibly identical with EC 2.7.1.74.
